UGT2B10: innate immunity interactions
Curated in InnateDB. Organism: Homo sapiens.

- NR1H4 interacts with UGT2B10 (physical association; UGT2B10 dna). chromatin immunoprecipitation assay, hepatocyte, hepatoma cell line, PMID 28267333